Pathway figure: CD40 induces activation of autophagy signaling pathway
Paper: The Host Autophagy During Toxoplasma Infection. Minmin Wu, et al. Front Microbiol. 2020;11:589604. PMC7642512, F2
Candidate Homo sapiens genes, from OCR of the figure and alias matching: CD40, UNK, MTOR, ULK1, ATG3, ATG7, ATG12, ATG5, ATG16L1

Caption: CD40 induces activation of autophagy signaling pathway. CaMKKβ-mediated Threonine-172 AMP-activated protein kinase (AMPK) phosphorylation can be induced by CD40, which leads to Serine-555 ULK1 phosphorylation and ULK1-mediated autophagy. CD40 may upregulate Beclin 1 protein levels by reducing p21. The accumulation of TRAF6 in the cytoplasmic tail of CD40 enhances TNF-α autocrine production, which leads to the phosphorylation of Bcl-2 at Serine 87 in JNK-dependent way and separation of Bcl-2 from Beclin1. ULK1, Beclin 1, PI3KC3, ATG5, ATG7, and lysosomal enzymes play an important role in killing of Toxoplasma gondii caused by CD40 (; ).
